Napepld (N-acyl-phosphatidylethanolamine-hydrolyzing phospholipase D, Q8BH82), Mus musculus
============================================================

Lipid metabolism enzyme curated in SwissLipids (SLP:000001130). Curated reactions: 10.

1. 1-hexadecanoyl-2-(9Z,12Z-octadecadienoyl)-sn-glycero-3-phospho-(N-hexadecanoyl)-ethanolamine + H2O => N-hexadecanoyl ethanolamine + H+ + 1-hexadecanoyl-2-(9Z,12Z-octadecadienoyl)-sn-glycero-3-phosphate (RHEA:45597)
2. 1,2-di-(9Z-octadecenoyl)-sn-glycero-3-phospho-(N-(5Z,8Z,11Z,14Z-eicosatetraenoyl))-ethanolamine + H2O => H+ + 1,2-di-(9Z-octadecenoyl)-sn-glycero-3-phosphate + anandamide (RHEA:45529)
3. H2O + 1,2-di-(9Z-octadecenoyl)-sn-glycero-3-phospho-(N-(9Z-octadecenoyl))-ethanolamine => N-(9Z-octadecenoyl) ethanolamine + H+ + 1,2-di-(9Z-octadecenoyl)-sn-glycero-3-phosphate (RHEA:45533)
4. H2O + 1,2-di-(9Z-octadecenoyl)-sn-glycero-3-phospho-(N-octadecanoyl)-ethanolamine => N-octadecanoyl ethanolamine + 1,2-di-(9Z-octadecenoyl)-sn-glycero-3-phosphate + H+ (RHEA:45537)
5. 1-hexadecanoyl-sn-glycero-3-phospho-(N-hexadecanoyl)-ethanolamine + H2O => N-hexadecanoyl ethanolamine + 1-hexadecanoyl-sn-glycero-3-phosphate + H+ (RHEA:45593)
6. 1-(9Z-octadecenoyl)-sn-glycero-3-phospho-(N-(5Z,8Z,11Z,14Z-eicosatetraenoyl))-ethanolamine + H2O => 1-(9Z-octadecenoyl)-sn-glycero-3-phosphate + H+ + anandamide (RHEA:45545)
7. 1 N-acyl-1-acyl-sn-glycero-3-phosphoethanolamine + 1 H2O => 1 H+ + 1 1-acyl-sn-glycero-3-phosphate + 1 N-acylethanolamines (RHEA:53165)
8. H2O + N-acylphosphatidylethanolamine => N-acylethanolamine + 1,2-diacyl-sn-glycero-3-phosphate + H+ (RHEA:33160)
9. 1,2-di(9Z-octadecenoyl)-sn-glycero-3-phospho-(N-hexadecanoyl)-ethanolamine + H2O => N-hexadecanoyl ethanolamine + H+ + 1,2-di-(9Z-octadecenoyl)-sn-glycero-3-phosphate (RHEA:45541)
10. 1 H2O + 1 1-O-(1Z-octadecenoyl)-2-(9Z-octadecenoyl)-sn-glycero-3-phospho-(N-hexadecanoyl)-ethanolamine => 1 H+ + 1 1-O-(1Z-octadecenoyl)-2-(9Z-octadecenoyl)-sn-glycero-3-phosphate + 1 N-hexadecanoyl ethanolamine (RHEA:56465)